Relations of Homo sapiens ZNF260 in Comparative Toxicogenomics Database, through Pathway Commons
This database curates links between chemicals and genes. Its gene-to-gene pairs are inferred by rule, often only because both genes are linked to the same chemical, so the cited papers may not show a direct effect.

ZNF260 has its expression controlled by NOG [PMID 27188386].
ZNF260 is affected by 2-methylcholine [PMID 21179406]; aflatoxin B1 [PMID 27153756]; avobenzone [PMID 31016361]; benzo[a]pyrene [PMID 27901495]; coumestrol [PMID 19167446]; crocidolite asbestos [PMID 29523930]; cyclosporin A [PMID 27989131]; disodium selenite [PMID 24383545]; dorsomorphin [PMID 27188386]; ethyl methanesulfonate [PMID 23649840]; methyl methanesulfonate [PMID 23649840]; methylmercury chloride [PMID 28001369]; nickel atom [PMID 23195993]; ozone [PMID 35430440]; perfluorooctane-1-sulfonic acid [PMID 27153767]; quercetin [PMID 21632981]; sodium arsenite [PMID 29301061, 34032870]; temozolomide [PMID 31758290]; urethane [PMID 28818685]; valproic acid [PMID 23179753, 25979313, 26272509, 27188386, 28001369].